Organism: Candida albicans (Yeast)

Sub-pathway: ergosterol from zymosterol
Step 3 of 5: Delta(7)-sterol 5(6)-desaturase, gene ERG3, UniProt O93875, EC 1.14.19.20
  a Delta(7)-sterol + 2 Fe(II)-[cytochrome b5] + O2 + 2 H(+) => a Delta(5),Delta(7)-sterol + 2 Fe(III)-[cytochrome b5] + 2 H2O [RHEA:54320] PMID:10433965
  Cofactors: Fe cation
  Location: Endoplasmic reticulum membrane; Multi-pass membrane protein
  Function: C-5 sterol desaturase; part of the third module of ergosterol biosynthesis pathway that includes the late steps of the pathwa (PubMed:10433965, PubMed:20733039, PubMed:9000517). ERG3 catalyzes the introduction of a C-5 double bond in the B ring to produce 5-dehydroepisterol (PubMed:10433965). The third module or late pathway involves the ergosterol synthesis itself through consecutive reactions that mainly occur in the endoplasmic reticulum (ER) membrane. Firstly, the squalene synthase ERG9 catalyzes the condensation of 2 farnesyl pyrophosphate moieties to form squalene, which is the precursor of all steroids. Squalene synthase is crucial for balancing the incorporation of farnesyl diphosphate (FPP) into sterol and nonsterol isoprene synthesis. Secondly, the squalene epoxidase ERG1 catalyzes the stereospecific oxidation of squalene to (S)-2,3-epoxysqualene, which is considered to be a rate-limiting enzyme in steroid biosynthesis. Then, the lanosterol synthase ERG7 catalyzes the cyclization of (S)-2,3 oxidosqualene to lanosterol, a reaction that forms the sterol core. In the next steps, lanosterol is transformed to zymosterol through a complex process involving various demethylation, reduction and desaturation reactions. The lanosterol 14-alpha-demethylase ERG11 (also known as CYP51) catalyzes C14-demethylation of lanosterol to produce 4,4'-dimethyl cholesta-8,14,24-triene-3-beta-ol, which is critical for ergosterol biosynthesis. The C-14 reductase ERG24 reduces the C14=C15 double bond of 4,4-dimethyl-cholesta-8,14,24-trienol to produce 4,4-dimethyl-cholesta-8,24-dienol. 4,4-dimethyl-cholesta-8,24-dienol is substrate of the C-4 demethylation complex ERG25-ERG26-ERG27 in which ERG25 catalyzes the three-step monooxygenation required for the demethylation of 4,4-dimethyl and 4alpha-methylsterols, ERG26 catalyzes the oxidative decarboxylation that results in a reduction of the 3-beta-hydroxy group at the C-3 carbon to an oxo group, and ERG27 is responsible for the reduction of the keto group on the C-3. ERG28 has a role as a scaffold to help anchor ERG25, ERG26 and ERG27 to the endoplasmic reticulum and ERG29 regulates the activity of the iron-containing C4-methylsterol oxidase ERG25. Then, the sterol 24-C-methyltransferase ERG6 catalyzes the methyl transfer from S-adenosyl-methionine to the C-24 of zymosterol to form fecosterol. The C-8 sterol isomerase ERG2 catalyzes the reaction which results in unsaturation at C-7 in the B ring of sterols and thus converts fecosterol to episterol. The sterol-C5-desaturase ERG3 then catalyzes the introduction of a C-5 double bond in the B ring to produce 5-dehydroepisterol. The C-22 sterol desaturase ERG5 further converts 5-dehydroepisterol into ergosta-5,7,22,24(28)-tetraen-3beta-ol by forming the C-22(23) double bond in the sterol side chain. Finally, ergosta-5,7,22,24(28)-tetraen-3beta-ol is substrate of the C-24(28) sterol reductase ERG4 to produce ergosterol (Probable).

Pathway: ergosterol biosynthesis (steroid metabolism) in Candida albicans (Yeast).
